A KEGG ortholog group

Reactions catalysed:
- Glutaminyl-tRNA + L-Glutamate + Orthophosphate + ADP <=> L-Glutamyl-tRNA(Gln) + L-Glutamine + ATP + H2O (R03905)
- L-Asparaginyl-tRNA(Asn) + L-Glutamate + Orthophosphate + ADP <=> L-Aspartyl-tRNA(Asn) + L-Glutamine + ATP + H2O (R04212)

Pathways:
- Aminoacyl-tRNA biosynthesis (map00970)
- Metabolic pathways (map01100)

Diseases:
- Combined oxidative phosphorylation deficiency (H00891)

Functional classification:
- KEGG Orthology (KO) > Brite Hierarchies > Protein families: genetic information processing > Mitochondrial biogenesis
- Enzymes > 6. Ligases > 6.3  Forming carbon-nitrogen bonds > 6.3.5  Carbon-nitrogen ligases with glutamine as amido-N-donor > 6.3.5.6  asparaginyl-tRNA synthase (glutamine-hydrolysing)
- Enzymes > 6. Ligases > 6.3  Forming carbon-nitrogen bonds > 6.3.5  Carbon-nitrogen ligases with glutamine as amido-N-donor > 6.3.5.7  glutaminyl-tRNA synthase (glutamine-hydrolysing)
- Mitochondrial biogenesis > Mitochondrial DNA transcription, translation, and replication factors > Mitochondrial transcription and translation factors > Other mitochondrial DNA transcription and translation factors

Name of this ortholog: aspartyl-tRNA(Asn)/glutamyl-tRNA(Gln) amidotransferase subunit B
KEGG ortholog K02434
Symbol: gatB, PET112
EC: 6.3.5.6, 6.3.5.7

Genes in model organisms:
- Homo sapiens (human): GATB
- Mus musculus (house mouse): Gatb
- Drosophila melanogaster (fruit fly): GatB
- Saccharomyces cerevisiae (budding yeast): PET112
- Arabidopsis thaliana (thale cress): GATB
- Bacillus subtilis subsp. subtilis 168: gatB
- Rattus norvegicus (rat): Gatb
- Danio rerio (zebrafish): gatb
- Schizosaccharomyces pombe (fission yeast): gta2
- Oryza sativa japonica (Japanese rice): GATB
- Mycobacterium tuberculosis H37Rv: gatB
- Pseudomonas aeruginosa PAO1: gatB
- Synechocystis sp. PCC 6803: pet112

Cross-references:
- COG: COG0064
- GO: 0050566 0050567

References:
- Curnow AW et al. Glu-tRNAGln amidotransferase: a novel heterotrimeric enzyme required for correct decoding of glutamine codons during translation. Proc Natl Acad Sci U S A 94:11819-26 (1997) PMID:9342321
- Nagao A et al. Biogenesis of glutaminyl-mt tRNAGln in human mitochondria. Proc Natl Acad Sci U S A 106:16209-14 (2009) doi:10.1073/pnas.0907602106
- Pujol C et al. Dual-targeted tRNA-dependent amidotransferase ensures both mitochondrial and chloroplastic Gln-tRNAGln synthesis in plants. Proc Natl Acad Sci U S A 105:6481-5 (2008) doi:10.1073/pnas.0712299105
